MNXR122001: RXN-7690.c

Reaction: 2-oxoglutarate + (3R)-beta-leucine = 4-methyl-3-oxopentanoate + L-glutamate
Mass and charge balanced.
Compounds:
- 2-oxoglutarate (MNXM1368744; chebi:16810), C5H4O5, charge -2, SMILES O=C([O-])CCC(=O)C(=O)[O-]
- (3R)-beta-leucine (MNXM2297; chebi:57428), C6H13NO2, charge 0, SMILES CC(C)[C@H]([NH3+])CC(=O)[O-]
- 4-methyl-3-oxopentanoate (MNXM3851; chebi:62222), C6H9O3, charge -1, SMILES CC(C)C(=O)CC(=O)[O-]
- L-glutamate (MNXM741173; chebi:29985), C5H8NO4, charge -1, SMILES [NH3+][C@@H](CCC(=O)[O-])C(=O)[O-]

The same reaction in each source database:
- MetaCyc RXN-7690: (3R)-beta-leucine + 2-oxoglutarate => L-glutamate + 4-methyl-3-oxopentanoate
- ModelSEED rxn24380 (RXN-7690.c): 2-Oxoglutarate + L-beta-Leucine = L-Glutamate + beta-Ketoisocaproate
